Reaction catalysed:
- glyoxylate + acetyl-CoA + H2O = (S)-malate + CoA + H(+)
Rhea reactions: glyoxylate + acetyl-CoA + H2O = (S)-malate + CoA + H(+) (RHEA:18181)
Cofactors recorded on its proteins: Mg(2+) (106), Mn(2+) (2)
Pathways recorded on its proteins:
- Carbohydrate metabolism; glyoxylate cycle; (S)-malate from isocitrate (107)

Swiss-Prot proteins (110 in 107 organisms):
- Agrobacterium fabrum (strain C58 / ATCC 33970) (Agrobacterium tumefaciens (strain C58)): glcB (Q8UJ85)
- Alkalilimnicola ehrlichii (strain ATCC BAA-1101 / DSM 17681 / MLHE-1): glcB (Q0A845)
- Arabidopsis thaliana (Mouse-ear cress): MLS (Q9LZC3)
- Aromatoleum aromaticum (strain DSM 19018 / LMG 30748 / EbN1) (Azoarcus sp. (strain EbN1)): glcB (Q5P811)
- Aspergillus nidulans (strain FGSC A4 / ATCC 38163 / CBS 112.46 / NRRL 194 / M139) (Emericella nidulans): acuE (P28344)
- Bordetella bronchiseptica (strain ATCC BAA-588 / NCTC 13252 / RB50) (Alcaligenes bronchisepticus): glcB (Q7WR61)
- Bordetella parapertussis (strain 12822 / ATCC BAA-587 / NCTC 13253): glcB (Q7W294)
- Bordetella pertussis (strain Tohama I / ATCC BAA-589 / NCTC 13251): glcB (Q7VT71)
- Bordetella petrii (strain ATCC BAA-461 / DSM 12804 / CCUG 43448 / CIP 107267 / Se-1111R): glcB (A9IHH4)
- Bradyrhizobium diazoefficiens (strain JCM 10833 / BCRC 13528 / IAM 13628 / NBRC 14792 / USDA 110): glcB (Q89UE3)
- Bradyrhizobium sp. (strain ORS 278): glcB (A4YM47)
- Brassica napus (Rape): P13244
- Brucella abortus (strain 2308): glcB (Q2YRK5)
- Brucella abortus (strain S19): glcB (B2S793)
- Brucella abortus biovar 1 (strain 9-941): glcB (Q57BM8)
- Brucella anthropi (strain ATCC 49188 / DSM 6882 / CCUG 24695 / JCM 21032 / LMG 3331 / NBRC 15819 / NCTC 12168 / Alc 37) (Ochrobactrum anthropi): glcB (A6WYD2)
- Brucella canis (strain ATCC 23365 / NCTC 10854 / RM-666): glcB (A9M752)
- Brucella melitensis biotype 1 (strain ATCC 23456 / CCUG 17765 / NCTC 10094 / 16M): glcB (Q8YIR3)
- Brucella melitensis biotype 2 (strain ATCC 23457): glcB (C0RES0)
- Brucella ovis (strain ATCC 25840 / 63/290 / NCTC 10512): glcB (A5VS09)
- Brucella suis (strain ATCC 23445 / NCTC 10510): glcB (A9WWC9)
- Brucella suis biovar 1 (strain 1330): glcB (Q8FZ50)
- Caenorhabditis elegans: icl-1 (Q10663)
- Candida tropicalis (Yeast): PMS1 (Q02216)
- Chelativorans sp. (strain BNC1): glcB (Q11BE3)
- Chromohalobacter israelensis (strain ATCC BAA-138 / DSM 3043 / CIP 106854 / NCIMB 13768 / 1H11) (Chromohalobacter salexigens): glcB (Q1QSR0)
- Corynebacterium efficiens (strain DSM 44549 / YS-314 / AJ 12310 / JCM 11189 / NBRC 100395): glcB (Q8FNB3)
- Corynebacterium glutamicum (strain ATCC 13032 / DSM 20300 / JCM 1318 / BCRC 11384 / CCUG 27702 / LMG 3730 / NBRC 12168 / NCIMB 10025 / NRRL B-2784 / 534): glcB (P42450)
- Cucumis sativus (Cucumber): P08216
- Cucurbita maxima (Pumpkin) (Winter squash): P24571
- Delftia acidovorans (strain DSM 14801 / SPH-1): glcB (A9BRF0)
- Dictyostelium discoideum (Social amoeba): masA (Q8T2K9)
- Escherichia coli (strain K12): aceB (P08997), glcB (P37330)
- Escherichia coli O6:H1 (strain CFT073 / ATCC 700928 / UPEC): glcB (Q8FDN6)
- Geobacillus kaustophilus (strain HTA426): glcB (Q5KZR8)
- Geobacillus sp. (strain WCH70): glcB (C5D2K6)
- Geobacillus thermodenitrificans (strain NG80-2): glcB (A4IN50)
- Gillisella ampelina (strain ATCC BAA-846 / DSM 112012 / S4) (Agrobacterium vitis): glcB (B9JXY6)
- Glycine max (Soybean) (Glycine hispida): P45458
- Gossypium hirsutum (Upland cotton) (Gossypium mexicanum): P17432
- Halalkalibacterium halodurans (strain ATCC BAA-125 / DSM 18197 / FERM 7344 / JCM 9153 / C-125) (Bacillus halodurans): glcB (Q9KB03)
- Haloferax volcanii (strain ATCC 29605 / DSM 3757 / JCM 8879 / NBRC 14742 / NCIMB 2012 / VKM B-1768 / DS2) (Halobacterium volcanii): aceB (D4GTL2)
- Homo sapiens (Human): CLYBL (Q8N0X4)
- Marinobacter nauticus (strain ATCC 700491 / DSM 11845 / VT8) (Marinobacter aquaeolei): glcB (A1U1Q6)
- Mesorhizobium japonicum (strain LMG 29417 / CECT 9101 / MAFF 303099) (Mesorhizobium loti (strain MAFF 303099)): glcB (Q98DK4)
- Mus musculus (Mouse): Clybl (Q8R4N0)
- Mycobacterium avium (strain 104): glcB (A0QGM8)
- Mycobacterium bovis (strain ATCC BAA-935 / AF2122/97): glcB (P0A5J5)
- Mycobacterium bovis (strain BCG / Pasteur 1173P2): glcB (A1KJP9)
- Mycobacterium bovis (strain BCG / Tokyo 172 / ATCC 35737 / TMC 1019): glcB (C1APB4)
- Mycobacterium leprae (strain Br4923): glcB (B8ZSN3)
- Mycobacterium leprae (strain TN): glcB (O32913)
- Mycobacterium marinum (strain ATCC BAA-535 / M): glcB (B2HSY2)
- Mycobacterium sp. (strain JLS): glcB (A3Q0E7)
- Mycobacterium sp. (strain KMS): glcB (A1UGU7)
- Mycobacterium sp. (strain MCS): glcB (Q1B860)
- Mycobacterium tuberculosis (strain ATCC 25177 / H37Ra): glcB (A5U3K4)
- Mycobacterium tuberculosis (strain ATCC 25618 / H37Rv): glcB (P9WK17)
- Mycobacterium tuberculosis (strain CDC 1551 / Oshkosh): glcB (P9WK16)
- Mycobacterium ulcerans (strain Agy99): glcB (A0PSI5)
- Mycobacteroides abscessus (strain ATCC 19977 / DSM 44196 / CCUG 20993 / CIP 104536 / JCM 13569 / NCTC 13031 / TMC 1543 / L948) (Mycobacterium abscessus): glcB (B1MB69)
- Mycolicibacterium gilvum (strain PYR-GCK) (Mycobacterium gilvum (strain PYR-GCK)): glcB (A4TAC4)
- Mycolicibacterium paratuberculosis (strain ATCC BAA-968 / K-10) (Mycobacterium paratuberculosis): glcB (Q73ZQ2)
- Mycolicibacterium vanbaalenii (strain DSM 7251 / JCM 13017 / BCRC 16820 / KCTC 9966 / NRRL B-24157 / PYR-1) (Mycobacterium vanbaalenii): glcB (A1T9P9)
- Myxococcus xanthus (strain DK1622): mls (P95329)
- Nematostella vectensis (Starlet sea anemone): NEMVEDRAFT_v1g160432 (A7RM90)
- Neurospora crassa (strain ATCC 24698 / 74-OR23-1A / CBS 708.71 / DSM 1257 / FGSC 987): acu-9 (P28345)
- Nitrobacter hamburgensis (strain DSM 10229 / NCIMB 13809 / X14): glcB (Q1QHK3)
- Nitrobacter winogradskyi (strain ATCC 25391 / DSM 10237 / CIP 104748 / NCIMB 11846 / Nb-255): glcB (Q3SNX3)
- Nocardia farcinica (strain IFM 10152): glcB (Q5YWU1)
- Oryza sativa subsp. japonica (Rice): MS (Q7XUG1)
- Paraburkholderia xenovorans (strain LB400): glcB (Q13YU3)
- Pichia angusta (Yeast) (Hansenula polymorpha): MAS (P21360)
- Pseudomonas aeruginosa (strain ATCC 15692 / DSM 22644 / CIP 104116 / JCM 14847 / LMG 12228 / 1C / PRS 101 / PAO1): glcB (Q9I636)
- Pseudomonas aeruginosa (strain LESB58): glcB (B7V467)
- Pseudomonas aeruginosa (strain UCBPP-PA14): glcB (Q02TT1)
- Pseudomonas fluorescens: glcB (O05137)
- Pseudomonas fluorescens (strain ATCC BAA-477 / NRRL B-23932 / Pf-5): glcB (Q4K4S5)
- Pseudomonas fluorescens (strain Pf0-1): glcB (Q3K5N4)
- Pseudomonas paraeruginosa (strain DSM 24068 / PA7) (Pseudomonas aeruginosa (strain PA7)): glcB (A6UYU5)
- Pseudomonas putida (strain ATCC 47054 / DSM 6125 / CFBP 8728 / NCIMB 11950 / KT2440): glcB (Q88QX8)
- Pseudomonas syringae pv. tomato (strain ATCC BAA-871 / DC3000): glcB1 (Q88AB2), glcB2 (Q87Z72)
- Raphanus sativus (Radish) (Raphanus raphanistrum var. sativus): MLS (Q43827)
- Rattus norvegicus (Rat): Clybl (Q5I0K3)
- Rhizobium etli (strain ATCC 51251 / DSM 11541 / JCM 21823 / NBRC 15573 / CFN 42): glcB (Q2KE51)
- Rhizobium etli (strain CIAT 652): glcB (B3PWJ0)
- Rhizobium johnstonii (strain DSM 114642 / LMG 32736 / 3841) (Rhizobium leguminosarum bv. viciae): glcB (Q1MNB0)
- Rhizobium leguminosarum bv. trifolii (strain WSM2304): glcB (B5ZVA2)
- Rhizobium leguminosarum bv. viciae: glcB (Q937W7)
- Rhizobium meliloti (strain 1021) (Ensifer meliloti) (Sinorhizobium meliloti): glcB (Q92TA4)
- Rhizobium rhizogenes (strain K84 / ATCC BAA-868) (Agrobacterium radiobacter): glcB (B9JG75)
- Rhodococcoides fascians (Rhodococcus fascians): glcB (Q9AE55)
- Rhodococcus erythropolis (strain PR4 / NBRC 100887): glcB (C0ZZZ0)
- Rhodopseudomonas palustris (strain ATCC BAA-98 / CGA009): glcB (Q6N234)
- Rhodopseudomonas palustris (strain BisB5): glcB (Q13BC6)
- Rhodopseudomonas palustris (strain HaA2): glcB (Q2J0A5)
- Rhodopseudomonas palustris (strain TIE-1): glcB (B3QKU1)
- Ricinus communis (Castor bean): P17815
- Saccharomyces cerevisiae (strain ATCC 204508 / S288c) (Baker's yeast): MLS1 (P30952), DAL7 (P21826)
- Saccharomyces cerevisiae (strain YJM789) (Baker's yeast): MLS1 (A6ZRW6)
- Shigella flexneri: glcB (P59663)
- Sinorhizobium fredii (strain NBRC 101917 / NGR234): glcB (C3MBD2)
- Sinorhizobium medicae (strain WSM419) (Ensifer medicae): glcB (A6UEL4)
- Streptomyces arenae: aceB (P77947)
- Streptomyces clavuligerus: aceB (Q9ZH77)
- Variovorax paradoxus (strain S110): glcB (C5CJB5)
- Zea mays (Maize): LIP (P49081)

This is EC 2.3.3.9, malate synthase.
Other names: glyoxylate transacetase; glyoxylate transacetylase; glyoxylic transacetase; L-malate glyoxylate-lyase (CoA-acetylating); malate condensing enzyme; malate synthetase; malic-condensing enzyme; malic synthetase
Class: Transferases (EC 2.-.-.-) > Acyltransferases (EC 2.3.-.-) > Acyl groups converted into alkyl groups on transfer (EC 2.3.3.-)
Comments:
- The enzyme catalyzes the irreversible condensation of acetyl-CoA with glyoxylate to form (S)-malate.
- Among other functions, the enzyme participates in the glyoxylate cycle, a modified version of the TCA cycle that bypasses steps that lead to a loss of CO2.
- Formerly EC 4.1.3.2.
